TRNA-queuosine biosynthesis in Latilactobacillus sakei subsp. sakei (strain 23K) (Lactobacillus sakei subsp. sakei)

Class: tRNA modification

Member: S-adenosylmethionine:tRNA ribosyltransferase-isomerase, gene queA (LCA_0368), UniProt Q38YQ8, EC 2.4.99.17
  7-aminomethyl-7-carbaguanosine(34) in tRNA + S-adenosyl-L-methionine = epoxyqueuosine(34) in tRNA + adenine + L-methionine + 2 H(+) [RHEA:32155]
  Location: Cytoplasm
  Evidence for the pathway: by sequence model
Member: Queuine tRNA-ribosyltransferase, gene tgt (LCA_0377), UniProt Q38YP9, EC 2.4.2.29
  7-aminomethyl-7-carbaguanine + guanosine(34) in tRNA = 7-aminomethyl-7-carbaguanosine(34) in tRNA + guanine [RHEA:24104]
  Cofactors: Zn(2+)
  Function: Catalyzes the base-exchange of a guanine (G) residue with the queuine precursor 7-aminomethyl-7-deazaguanine (PreQ1) at position 34 (anticodon wobble position) in tRNAs with GU(N) anticodons (tRNA-Asp, -Asn, -His and -Tyr). Catalysis occurs through a double-displacement mechanism. The nucleophile active site attacks the C1' of nucleotide 34 to detach the guanine base from the RNA, forming a covalent enzyme-RNA intermediate. The proton acceptor active site deprotonates the incoming PreQ1, allowing a nucleophilic attack on the C1' of the ribose to form the product. After dissociation, two additional enzymatic reactions on the tRNA convert PreQ1 to queuine (Q), resulting in the hypermodified nucleoside queuosine (7-(((4,5-cis-dihydroxy-2-cyclopenten-1-yl)amino)methyl)-7-deazaguanosine).
  Evidence for the pathway: by sequence model
